Pathway: UDP-N-acetyl-alpha-D-glucosamine biosynthesis
Organism: Anaeromyxobacter sp. (strain Fw109-5)

Class: Nucleotide-sugar biosynthesis

Sub-pathway: N-acetyl-alpha-D-glucosamine 1-phosphate from alpha-D-glucosamine 6-phosphate (route II)
Step 2 of 2: Bifunctional protein GlmU, gene glmU (Anae109_0463), UniProt A7H7I2, EC 2.7.7.23, 2.3.1.157
  alpha-D-glucosamine 1-phosphate + acetyl-CoA = N-acetyl-alpha-D-glucosamine 1-phosphate + CoA + H(+) [RHEA:13725]
  N-acetyl-alpha-D-glucosamine 1-phosphate + UTP + H(+) = UDP-N-acetyl-alpha-D-glucosamine + diphosphate [RHEA:13509]
  Cofactors: Mg(2+)
  Location: Cytoplasm
  Function: Catalyzes the last two sequential reactions in the de novo biosynthetic pathway for UDP-N-acetylglucosamine (UDP-GlcNAc). The C-terminal domain catalyzes the transfer of acetyl group from acetyl coenzyme A to glucosamine-1-phosphate (GlcN-1-P) to produce N-acetylglucosamine-1-phosphate (GlcNAc-1-P), which is converted into UDP-GlcNAc by the transfer of uridine 5-monophosphate (from uridine 5-triphosphate), a reaction catalyzed by the N-terminal domain.
  Evidence for the pathway: by sequence model

Sub-pathway: UDP-N-acetyl-alpha-D-glucosamine from N-acetyl-alpha-D-glucosamine 1-phosphate
Step 1 of 1: Bifunctional protein GlmU, gene glmU (Anae109_0463), UniProt A7H7I2, EC 2.7.7.23, 2.3.1.157
  alpha-D-glucosamine 1-phosphate + acetyl-CoA = N-acetyl-alpha-D-glucosamine 1-phosphate + CoA + H(+) [RHEA:13725]
  N-acetyl-alpha-D-glucosamine 1-phosphate + UTP + H(+) = UDP-N-acetyl-alpha-D-glucosamine + diphosphate [RHEA:13509]
  Cofactors: Mg(2+)
  Location: Cytoplasm
  Evidence for the pathway: by sequence model
